A lipid-related gene of Arabidopsis thaliana (LIPID MAPS Proteome Database).

Disruption Phenotype: Early flowering under short-days conditions (SD) when combined with AGL18 disruption. Decreased ability to produce somatic embryos in vitro. {ECO:0000269 PubMed:17521410, ECO:0000269 PubMed:18305206}.
Function: Transcription factor involved in the negative regulation of flowering, probably through the photoperiodic pathway. Acts as both an activator and a repressor of transcription. Binds DNA in a sequence-specific manner in large CArG motif 5'-CC (A/T)8 GG-3'. Participates probably in the regulation of programs active during the early stages of embryo development. Prevents premature perianth senescence and abscission, fruits development and seed desiccation. Stimulates the expression of at least DTA4, LEC2, FUS3, ABI3, AT4G38680/CSP2 and GRP2B/CSP4. Can enhance somatic embryo development in vitro. {ECO:0000269 PubMed:10318690, ECO:0000269 PubMed:10662856, ECO:0000269 PubMed:12226488, ECO:0000269 PubMed:12743119, ECO:0000269 PubMed:14615187, ECO:0000269 PubMed:15084721, ECO:0000269 PubMed:15686521, ECO:0000269 PubMed:17521410, ECO:0000269 PubMed:18305206, ECO:0000269 PubMed:19269998, ECO:0000269 PubMed:19767455, ECO:0000269 PubMed:8953767}.
Induction: By auxin (2,4-D). Feedback loop leading to direct down- regulation by itself. {ECO:0000269 PubMed:15686521}.
Similarity: Contains 1 K-box domain. {ECO:0000255 PROSITE- ProRule:PRU00629}.
Similarity: Contains 1 MADS-box domain. {ECO:0000255 PROSITE- ProRule:PRU00251}.
Subcellular Location: Nucleus. Cytoplasm. Note=Associated with the chromosomes during mitosis. Accumulates in the egg cytoplasm before fertilization but moves into the nucleus of the fertilized egg.
Subunit: Homodimer. Interacts with SVP, AGL24, AP1, AGL6, AG, AGL1, AGL11, AGL5, AGL16, SOC1 and AGL21. {ECO:0000269 PubMed:15805477}.
Tissue Specificity: Expressed at low levels in flowers and siliques. Also present in seedlings. Detected during embryogenesis and accumulates during early seed development (at protein level). Expressed in shoot apices and the base of leaf petioles. {ECO:0000269 PubMed:10318690, ECO:0000269 PubMed:10662856, ECO:0000269 PubMed:12837945, ECO:0000269 PubMed:12949148, ECO:0000269 PubMed:15686521, ECO:0000269 PubMed:16028119, ECO:0000269 PubMed:17521410, ECO:0000269 PubMed:8953767}.
GO function: DNA binding (IDA); protein homodimerization activity (IDA); sequence-specific DNA binding transcription factor activity (ISS)
GO process: cellular response to auxin stimulus (IEP); embryo development ending in seed dormancy (IDA); flower development (IEA); fruit abscission (IMP); fruit dehiscence (IMP); gibberellin catabolic process (TAS); negative regulation of floral organ abscission (IMP); negative regulation of flower development (IMP); negative regulation of seed maturation (IMP); negative regulation of short-day photoperiodism, flowering (IMP); negative regulation of transcription, DNA-templated (IDA); positive regulation of transcription, DNA-templated (IDA); somatic embryogenesis (IMP); transcription, DNA-templated (IEA)
GO component: cytoplasm (IDA); nucleus (IDA)
Domains: Transcription factor, K-box; Transcription factor, MADS-box

The entry described above is AGL15, agamous-like MADS-box protein AGL15 (Arabidopsis thaliana).